Relations of Homo sapiens GGT5 in HumanCyc, through Pathway Commons
The pairs below are inferred automatically from reactions and complexes. Any citations are for those, not for the pair itself.

GGT5 catalyses a step that follows the step catalysed by ESD [PMID 1676842, 4436331]; ETHE1 [PMID 1676842, 19136963, 23144459]; GSR [PMID 923580, 1676842, 4448168]; HAGH [PMID 1676842]; N6AMT1 [PMID 1676842, 21193388]; OAT [PMID 1676842, 2753893, 6819292]; TRMT112 [PMID 1676842, 21193388]; TST [PMID 1676842, 25225291].
GGT5 catalyses a step that precedes the step catalysed by ABAT [PMID 21447318]; EARS2 [PMID 21447318]; EPRS1 [PMID 9080, 19463, 2573352, 8188258, 8813074, 17924658 and 4 more]; FPGS [PMID 9080, 19463, 1409616, 2573352, 8662720, 8813074 and 5 more]; GAD1 [PMID 9080, 19463, 2573352, 8813074, 10673368, 14691540 and 7 more]; GAD2 [PMID 9080, 19463, 2573352, 8813074, 10673368, 14691540 and 7 more]; GLUL [PMID 9080, 19463, 2573352, 8551033, 8813074, 9359847 and 8 more]; GOT1 [PMID 7460273, 21447318, 27827456]; GOT1L1 [PMID 21447318]; GPT [PMID 9080, 19463, 1931970, 2573352, 8813074, 9119391 and 6 more]; GPT2 [PMID 11863375, 21447318]; NAGS [PMID 7126172, 21447318]; PSAT1 [PMID 9080, 19463, 2573352, 8813074, 12633500, 17924658 and 4 more]; RIMKLA [PMID 9080, 19463, 2573352, 8813074, 17924658, 18357469 and 6 more]; SLC17A6 [PMID 9080, 19463, 2573352, 8632143, 8813074, 11698620 and 6 more]; SLC17A7 [PMID 9080, 19463, 2573352, 8632143, 8813074, 11001057 and 8 more]; SLC17A8 [PMID 9080, 19463, 2573352, 8632143, 8813074, 11698620 and 7 more]; SLC3A2 [PMID 9080, 19463, 2573352, 7358676, 8813074, 11417227 and 6 more]; SLC7A11 [PMID 9080, 19463, 2573352, 7358676, 8813074, 11417227 and 6 more].